Prmt2
Organism: Mus musculus
Protein name: Protein arginine N-methyltransferase 2

Ligands in cell-cell communication lists:
Rb1 (Retinoblastoma-associated protein): listed by Ding 2016